A KEGG ortholog group

Name of this ortholog: apolipoprotein M
KEGG ortholog K25354
Symbol: APOM

## Genes in model organisms
Homo sapiens (human): APOM
